Pathogenesis of liver cancer
Antiviral therapy for hepatitis B virus infection is beneficial for the prognosis hepatocellular carcinoma. Hui Wan, et al. World J Gastrointest Oncol. 2025 Jan 15;17(1). PMC11664622, F2

The pathogenesis of liver cancer. The occurrence of hepatocellular carcinoma is related to the abnormal activation of multiple signaling pathways. When there is a wnt signal, abnormalities in the AXIN gene can inhibit β-catenin degradation, accumulating in the cytoplasm and entering the nucleus to bind with T-cell factor family proteins, enhancing downstream gene transcription. In the presence of hedgehog (Hh) ligands, the binding of Hh ligand to patched (Ptch)-1 can lead to the endocytosis of Ptch-1, thereby relieving the inhibition of smoothened (Smo). The accumulation and activation of Smo lead to the dissociation of suppressor of fused and GLI, forming GLI activators that promote the expression of target genes. Notch protein is cleaved by furin like proteins and expressed on the cell surface in the form of heterodimers. After binding with ligands, it is cleaved by proteases, and then cleaved by γ-secretase complex in the transmembrane region. At this time, the activated molecule notch intracellular domain enters the nucleus to regulate the transcription of target genes. Hh: Hedgehog; Smo: Smoothened; TCF/LEF: Transcription factor T-cell factor/lymphoid enhancer factor

Automatic matches of the figure's words to Homo sapiens gene names (unchecked): PTCH1, SMO, SUFU, LRP5, LRP6, ADAM10, AXIN1, APC, CTNNB1, BCL2, CDKN1A, ECT
